Organism: Caulobacter vibrioides (strain ATCC 19089 / CIP 103742 / CB 15) (Caulobacter crescentus)

Sub-pathway: glycine from L-serine
Step 1 of 1: Serine hydroxymethyltransferase, gene glyA (CC_1357), UniProt Q9A8J6, EC 2.1.2.1
  (6R)-5,10-methylene-5,6,7,8-tetrahydrofolate + glycine + H2O = (6S)-5,6,7,8-tetrahydrofolate + L-serine [RHEA:15481]
  Cofactors: pyridoxal 5'-phosphate
  Location: Cytoplasm
  Evidence for the pathway: by sequence model

Pathway: glycine biosynthesis (amino-acid biosynthesis) in Caulobacter vibrioides (strain ATCC 19089 / CIP 103742 / CB 15) (Caulobacter crescentus).
